heliotrine
Danio rerio, Comparative Toxicogenomics Database, MeSH C010178

Heliotrine results in increased expression of mRNA:
- nfkb2, tp53 (PMID 37390955)
